Candidate Homo sapiens genes, from OCR of the figure and alias matching: FAS, FADD, TRADD, BID, IFNG
Candidate Mus musculus genes, from OCR of the figure and alias matching: Fasl, Fas, Fadd, Tradd, Bid, Ifng

Caption: Cytolytic mechanisms utilized by cyTreg to modulate immune responses. (A) Granzyme perforin pathway. (B) Fas/FasL pathway (top), TRAIL/TRAILR pathway (middle), TNFα/TNFR pathway (bottom). Spi6, Serpin protease inhibitor 6; TRAIL, tumor necrosis factor-related apoptosis-inducing ligand; TRAILR, tumor necrosis factor-related apoptosis-inducing ligand receptor; DR5, death receptor; TNFα, tumor necrosis factor alpha; TNFR, TNFR, tumor necrosis factor receptor; Bid, BH3 interacting-domain death agonist; tBid, truncated Bid; FADD, Fas-associated protein with death domain; TRADD, TNFRSF1A associated via death domain; NF-kB, nuclear factor kappa B; DISC, death-inducing signaling complex.
Paper: Cytolytic CD4+ and CD8+ Regulatory T-Cells and Implications for Developing Immunotherapies to Combat Graft-Versus-Host Disease. Sara Bolivar-Wagers, et al. Front Immunol. 2022;13:864748. PMC9040077, F1
Pathway figure: Cytolytic CD4+ and CD8+ Regulatory T-Cells and Implications for Developing Immunotherapies to Combat Graft-Versus-Host Disease
